MNXR113831: S-adenosyl-L-methionine:anthranilate:L-phenylalanine ligase (cyclopeptine forming)

Reaction: (-)-cyclopeptine + S-adenosyl-L-homocysteine + 2 diphosphate + 2 H(+) + 2 AMP = S-adenosyl-L-methionine + anthranilate + 2 ATP + L-phenylalanine
Mass and charge balanced.
Compounds:
- (-)-cyclopeptine (MNXM104184; chebi:71333), C17H16N2O2, charge 0, SMILES CN1C(=O)C2=C(C=CC=C2)NC(=O)[C@@H]1CC1=CC=CC=C1
- S-adenosyl-L-homocysteine (MNXM1102167; chebi:57856), C14H20N6O5S, charge 0, SMILES NC1=NC=NC2=C1N=CN2[C@@H]1O[C@H](CSCC[C@H]([NH3+])C(=O)[O-])[C@@H](O)[C@H]1O
- diphosphate (MNXM11; chebi:33019), HO7P2, charge -3, SMILES [H]OP(=O)([O-])OP(=O)([O-])[O-]
- H(+) (MNXM1; mnx:PROTON), H, charge 1, SMILES [H+]
- AMP (MNXM728294; chebi:456215), C10H12N5O7P, charge -2, SMILES NC1=NC=NC2=C1N=CN2[C@@H]1O[C@H](COP(=O)([O-])[O-])[C@@H](O)[C@H]1O
- S-adenosyl-L-methionine (MNXM1363767; chebi:59789), C15H23N6O5S, charge 1, SMILES C[S+](CC[C@H]([NH3+])C(=O)[O-])C[C@H]1O[C@@H](N2C=NC3=C2N=CN=C3N)[C@H](O)[C@@H]1O
- anthranilate (MNXM188; chebi:16567), C7H6NO2, charge -1, SMILES NC1=C(C(=O)[O-])C=CC=C1
- ATP (MNXM3; chebi:30616), C10H12N5O13P3, charge -4, SMILES NC1=NC=NC2=C1N=CN2[C@@H]1O[C@H](COP(=O)([O-])OP(=O)([O-])OP(=O)([O-])[O-])[C@@H](O)[C@H]1O
- L-phenylalanine (MNXM741664; chebi:58095), C9H11NO2, charge 0, SMILES [NH3+][C@@H](CC1=CC=CC=C1)C(=O)[O-]
EC numbers: 6.3.2.40 (cyclopeptine synthase)

The same reaction in each source database:
- KEGG R10495 (S-adenosyl-L-methionine:anthranilate:L-phenylalanine ligase (cyclopeptine forming)): 2 ATP + S-Adenosyl-L-methionine + Anthranilate + L-Phenylalanine <=> Cyclopeptine + 2 AMP + 2 Diphosphate + S-Adenosyl-L-homocysteine
- MetaCyc RXN-13989: S-adenosyl-L-methionine + 2 ATP + anthranilate + L-phenylalanine => cyclopeptine + 2 AMP + 2 diphosphate + S-adenosyl-L-homocysteine + 2 H+
- Rhea 35091: anthranilate + L-phenylalanine + S-adenosyl-L-methionine + 2 ATP = cyclopeptine + 2 AMP + S-adenosyl-L-homocysteine + 2 diphosphate + 2 H(+)
- ModelSEED rxn40280 (S-adenosyl-L-methionine:anthranilate:L-phenylalanine ligase (cyclopeptine forming)): 2 ATP + S-Adenosyl-L-methionine + L-Phenylalanine + Anthranilate = 2 PPi + 2 AMP + S-Adenosyl-homocysteine + 4 H+ + Cyclopeptine
- ModelSEED rxn47216: 2 ATP + S-Adenosyl-L-methionine + L-Phenylalanine + Anthranilate = 2 PPi + 2 AMP + S-Adenosyl-homocysteine + 4 H+ + (3S)-3-benzyl-4-methyl-3,4-dihydro-1H-1,4-benzodiazepine-2,5-dione
